Reaction: Monogalactosyldiacylglycerol (1-(9Z,12Z)-octadecadienoyl,2-(7Z,10Z,13Z)-hexadecatrienoyl, 18:2(9Z,12Z)/16:3(7Z,10Z,13Z)) (MNXM146175) + an oxidized ferredoxin [iron-sulfur] cluster (MNXM178) + O2 (MNXM735438) + 4 NADPH (MNXM738702) = Monogalactosyldiacylglycerol (1-(9Z,12Z,15Z)-octadecatrienoyl,2-(7Z,10Z,13Z)-hexadecatrienoyl, 18:3(9Z,12Z,15Z)/16:3(7Z,10Z,13Z)) (MNXM146297) + a reduced ferredoxin [iron-sulfur] cluster (MNXM169) + 4 NADP(+) (MNXM5) + 2 H2O (WATER)
Not balanced or not checked.
Compounds:
- Monogalactosyldiacylglycerol (1-(9Z,12Z)-octadecadienoyl,2-(7Z,10Z,13Z)-hexadecatrienoyl, 18:2(9Z,12Z)/16:3(7Z,10Z,13Z)) (MNXM146175; biggM:mgdg1829Z12Z1637Z10Z13Z)
- an oxidized ferredoxin [iron-sulfur] cluster (MNXM178; metacycM:Oxidized-ferredoxins), Fe2S2*8, charge 2, SMILES [*][*][Fe+3]1([*][*])[S-2][Fe+3]([*][*])([*][*])[S-2]1
- O2 (MNXM735438; chebi:15379), O2, charge 0, SMILES O=O
- NADPH (MNXM738702; chebi:57783), C21H26N7O17P3, charge -4, SMILES NC(=O)C1=CN([C@@H]2O[C@H](COP(=O)([O-])OP(=O)([O-])OC[C@H]3O[C@@H](N4C=NC5=C4N=CN=C5N)[C@H](OP(=O)([O-])[O-])[C@@H]3O)[C@@H](O)[C@H]2O)C=CC1
- Monogalactosyldiacylglycerol (1-(9Z,12Z,15Z)-octadecatrienoyl,2-(7Z,10Z,13Z)-hexadecatrienoyl, 18:3(9Z,12Z,15Z)/16:3(7Z,10Z,13Z)) (MNXM146297; biggM:mgdg1839Z12Z15Z1637Z10Z13Z)
- a reduced ferredoxin [iron-sulfur] cluster (MNXM169; metacycM:Reduced-ferredoxins), Fe2S2*8, charge 1, SMILES [*][*][Fe+2]1([*][*])[S-2][Fe+3]([*][*])([*][*])[S-2]1
- NADP(+) (MNXM5; chebi:58349), C21H25N7O17P3, charge -3, SMILES NC(=O)C1=CC=C[N+]([C@@H]2O[C@H](COP(=O)([O-])OP(=O)([O-])OC[C@H]3O[C@@H](N4C=NC5=C4N=CN=C5N)[C@H](OP(=O)([O-])[O-])[C@@H]3O)[C@@H](O)[C@H]2O)=C1
- H2O (WATER; mnx:WATER), H2O, charge 0, SMILES [H]O[H]

The same reaction in each source database:
- BiGG: Reduced ferredoxin + 2 H2O H2O + Monogalactosyldiacylglycerol (1-(9Z,12Z,15Z)-octadecatrienoyl,2-(7Z,10Z,13Z)-hexadecatrienoyl, 18:3(9Z,12Z,15Z)/16:3(7Z,10Z,13Z)) + 4 Nicotinamide adenine dinucleotide phosphate = Oxidized ferredoxin + Monogalactosyldiacylglycerol (1-(9Z,12Z)-octadecadienoyl,2-(7Z,10Z,13Z)-hexadecatrienoyl, 18:2(9Z,12Z)/16:3(7Z,10Z,13Z)) + 4 Nicotinamide adenine dinucleotide phosphate - reduced + O2 O2
- ModelSEED: 4 NADPH + O2 + Oxidizedferredoxin + Monogalactosyldiacylglycerol (1-(9Z,12Z)-octadecadienoyl,2-(7Z,10Z,13Z)-hexadecatrienoyl, 18:2(9Z,12Z)/16:3(7Z,10Z,13Z)) = 2 H2O + 4 NADP + Reducedferredoxin + Monogalactosyldiacylglycerol (1-(9Z,12Z,15Z)-octadecatrienoyl,2-(7Z,10Z,13Z)-hexadecatrienoyl, 18:3(9Z,12Z,15Z)/16:3(7Z,10Z,13Z))

Names: Omega-3 desaturase (18:3(9Z,12Z,15Z)/16:3(7Z,10Z,13Z)) (MGDG); omega-3 desaturase (18:3(9Z,12Z,15Z)/16:3(7Z,10Z,13Z)) (MGDG); R_MGDGW3DS1839Z12Z15Z1637Z10Z13Z1

Source identifiers: BiGG MGDGW3DS1839Z12Z15Z1637Z10Z13Z1, ModelSEED rxn34983
MetaNetX MNXR101538
